DszC protein (EC 1.14.14.21): catalytic mechanism

Dibenzothiophene (DBT) monooxygenase DszC is the key initiating enzyme in the 4S metabolic pathway, particularly found in the metabolism of many bacterial species, including Rhodococcus erythropolis, etc. DszC is responsible for the catalysis of the sequential sulphoxidation reaction of DBT to DBT sulfoxide (DBTO), then DBT sulfone (DBTO2). Due to the detrimental effects of sulfur organic compounds found in crude oil, biodesulfurization involving DszC has gained great research interest as an alternative for the currently used hydrodesulfurization technique to produce cleaner fossil fuels at lower cost together with less CO2 emissions.
Reference protein: Dibenzothiophene monooxygenase, dszC (A0A0C6DRW4) of Rhodococcus erythropolis (Arthrobacter picolinophilus)
Reaction: FMNH2 (CHEBI:16048) + singlet dioxygen (CHEBI:26689) + dibenzothiophene (CHEBI:23681) => FMN (CHEBI:17621) + dibenzothiophene 5-oxide (CHEBI:23683) + water (CHEBI:15377)

Catalytic residues:
- His92 (His92 in PDB 3x0y chain A, CATH 1.10.540.10): proton acceptor, proton donor
- Tyr96 (Tyr96 in PDB 3x0y chain A, CATH 1.10.540.10): proton acceptor, proton donor
- Asn129 (Asn129 in PDB 3x0y chain A, CATH 2.40.110.10): hydrogen bond acceptor
- His391 (His391 in PDB 3x0y chain A, CATH 1.20.140.10): hydrogen bond acceptor, proton acceptor, proton donor
- Ser163 (Ser163 in PDB 3x0y chain A, CATH 2.40.110.10): hydrogen bond acceptor, proton acceptor, proton donor
- His388 (His388 in PDB 3x0y chain A, CATH 1.20.140.10): electrostatic stabiliser

Mechanism proposal 1 (rating 3 of 3): Mechanistic studies have shown that sulfur oxidation of dibenzothiophenes (DBT) by DszC occurs in three major stages catalyzed by five main catalytic residues: His92, Tyr96, Asn129, Ser163, and His391. Firstly, Cys391 catalyzes molecular oxygen activation through proton-coupled electron transfer from FMNH2 to dioxygen, forming C4a-hydroperoxyflavin (C4aOOH) intermediate. Then, oxidation of DBT to DBTO is achieved via nucleophilic attack of DBT-sulfur atom to the distal oxygen atom in C4aOOH. Lastly, proton transfer N5 atom of C4aOOH intermediate to the His92-imidazole via the Ser163-hydroxyl and cleavage of the C4a−Op (Op = proximal oxygen atom) bond by Tyr96 collectively result in dehydration of FMN cofactor.
Step 1. His391 deprotonates FMNH2 cofactor, generating FMNH-
Step 2. Proton-coupled electron transfer (PCET) from FMNH- to molecular oxygen and to C4a-carbon atom of the isoalloxazine ring, leading to formation of FMNH• and OOH• radicals.
Step 3. FMNH• and OOH• radicals covalently bond with each other in which each of the molecular fragments donate one of the bonding electrons, resulting in formation of C4a-hydroperoxyflavin (C4aOOH) intermediate.
Step 4. DBT sulfur atom performs a nucleophilic attack towards the distal oxygen atom (Od) of the C4aOOH intermediate. DBT (dibenzothiophene) is oxidized to DBTO (dibenzothiophene oxide) by following a SN2 mechanism.
Step 5. Deprotonation of Ser163- hydroxyl group by the Nε atom of His92 residue.
Step 6. Ser163 deprotonates the N5 of C4aOH intermediate.
Step 7. Tyr96 promotes dehydration of C4aOH intermediate by cleavage of the C4a−Op bond. (Op = proximal oxygen atom) Generation of oxidized FMN cofactor.
Step 8. Tyr96-phenoxide deprotonates the His92-imidazolium, allowing for regeneration of the original catalytic residues.
Chemical components: bimolecular nucleophilic addition, colligation, overall product formed, electron transfer, dehydration, radical formation, intermediate formation, proton transfer, radical termination
References: doi:10.1021/acscatal.8b01877; Structural insights into the stabilization of active, tetrameric DszC by its C-terminus. (PMID:24975806); Crystal structure of DszC from Rhodococcus sp. XP at 1.79 Å. (PMID:24470304); Crystal structures of apo-DszC and FMN-bound DszC from Rhodococcus erythropolis D-1. (PMID:25627402); Mechanism of Oxygen Activation in a Flavin-Dependent Monooxygenase: A Nearly Barrierless Formation of C4a-Hydroperoxyflavin via Proton-Coupled Electron Transfer. (PMID:26144862)
